ModelSEED biochemistry: compounds

5-methyl L-glutamate (cpd35527): formula C6H11NO4, charge 0, mass 161.157; SMILES COC(=O)CC[C@H]([NH3+])C(=O)[O-]; InChIKey ZGEYCCHDTIDZAE-BYPYZUCNSA-N; synonyms L-glutamate gamma-methyl ester; glutamic acid, 5-methylester; MetaCyc CPD-18649
midecamycin (cpd35528): formula C41H68NO15, charge 1, mass 814.986; SMILES CCC(=O)O[C@@H]1CC(=O)O[C@H](C)C/C=C/C=C/[C@H](O)[C@H](C)C[C@H](CC=O)[C@H](O[C@@H]2O[C@H](C)[C@@H](O[C@H]3C[C@@](C)(O)[C@@H](OC(=O)CC)[C@H](C)O3)[C@H]([NH+](C)C)[C@H]2O)[C@H]1OC; InChIKey DMUAPQTXSSNEDD-QALJCMCCSA-O; MetaCyc CPD-15949
2-((2-(1,3-dioxan-2-yl)ethyl)thio)-5-phenyl-1,3,4-oxadiazole (cpd35532): formula C14H16N2O3S, charge 0, mass 292.352; SMILES c1ccc(-c2nnc(SCCC3OCCCO3)o2)cc1; InChIKey OFHWAPIIXDHHLK-UHFFFAOYSA-N; MetaCyc CPD-20001; reaction: NADPH + O2 + H+ + 2-((2-(1,3-dioxan-2-yl)ethyl)thio)-5-phenyl-1,3,4-oxadiazole => H2O + NADP + 2-[2-(1,3-dioxan-2-yl)ethanesulfinyl]-5-phenyl-1,3,4-oxadiazole (rxn47155)
5-phospho-D-xylonate (cpd35533): formula C5H8O9P, charge -3, mass 243.087; SMILES O=C([O-])[C@H](O)[C@@H](O)[C@H](O)COP(=O)([O-])[O-]; InChIKey HNECGPFIYSOYHF-FLRLBIABSA-K; synonyms 5-O-phosphonato-D-xylonate; MetaCyc CPD-21385; ChEBI 136749; reaction: H2O + D-xylono-1,4-lactone 5-phosphate => H+ + 5-phospho-D-xylonate (rxn47530)
2-(3,4-dihydroxyphenyl)-5-hydroxy-6,7-dimethoxy-4-oxo-4H-chromen-3-yl 6-deoxy-beta-D-gulopyranoside (cpd35535): formula C23H23O12, charge -1, mass 492.435; SMILES COc1cc2oc(-c3ccc(O)c(O)c3)c(O[C@@H]3O[C@H](C)[C@H](O)[C@@H](O)[C@H]3O)c(=O)c2c([O-])c1OC; InChIKey NVZCGVLCUJLTSA-CTQDKRGWSA-M; synonyms eupatolin; eupatolitin 3-O-rhamnoside; MetaCyc CPD-14912; reaction: UDP-L-rhamnose + Eupatolitin <=> UDP + H+ + 2-(3,4-dihydroxyphenyl)-5-hydroxy-6,7-dimethoxy-4-oxo-4H-chromen-3-yl 6-deoxy-beta-D-gulopyranoside (rxn47327)
acycloretinal (cpd35536): formula C20H28O, charge 0, mass 284.441; SMILES CC(C)=CCC/C(C)=C/C=C/C(C)=C/C=C/C(C)=C/C=O; InChIKey LQAJUQDHCUNJJY-OVWFGJEDSA-N; synonyms apo-15'-lycopenal; MetaCyc CPD-21150
alpha-D-glucopyranosyl-(1->6)-2-O-(alpha-D-glucopyranosyl)-D-glycerate (cpd35537): formula C15H25O14, charge -1, mass 429.354; SMILES O=C([O-])[C@@H](CO)O[C@H]1O[C@H](CO[C@H]2O[C@H](CO)[C@@H](O)[C@H](O)[C@H]2O)[C@@H](O)[C@H](O)[C@H]1O; InChIKey DMTGFWVSBPXWQU-MJPWOAHQSA-M; synonyms (2R)-2-O-[alpha-D-glucopyranosyl-(1->6)-alpha-D-glucopyranosyl-(1->2)]-glycerate; (2R)-2-[(6-O-alpha-D-glucopyranosyl-alpha-D-glucopyranosyl)oxy]-3-hydroxypropanoate; 2-O-[alpha-D-glucopyranosyl-(1->6)-alpha-D-glucopyranosyl]-D-glycerate; DGG; diglucosylglycerate; diglucosylglycerate (ambiguous); diglucosylglycerate(1-); MetaCyc CPD-20963; ChEBI 136742; reaction: Octanoyl-CoA + alpha-D-glucopyranosyl-(1->6)-2-O-(alpha-D-glucopyranosyl)-D-glycerate <=> CoA + 6-O-octanoyl-alpha-D-glucopyranosyl-(1->6)-2-O-(alpha-D-glucopyranosyl)-D-glycerate (rxn47971)
(2S,3R)-2-amino-3-methyl-4-ketopentanoate (cpd35538): formula C6H11NO3, charge 0, mass 145.158; SMILES CC(=O)[C@H](C)[C@H]([NH3+])C(=O)[O-]; InChIKey MMBIRKOXPSBOTN-UCORVYFPSA-N; synonyms (2S,3R)-2-amino-3-methyl-4-ketopentanoic acid; MetaCyc CPD-14638; reaction: NAD + (4S)-4-Hydroxy-L-isoleucine <=> NADH + H+ + (2S,3R)-2-amino-3-methyl-4-ketopentanoate (rxn47862)
6-methyloctanoyl-CoA (cpd35539): formula C30H48N7O17P3S, charge -4, mass 903.727; SMILES CCC(C)CCCCC(=O)SCCNC(=O)CCNC(=O)[C@H](O)C(C)(C)COP(=O)([O-])OP(=O)([O-])OC[C@H]1O[C@@H](n2cnc3c(N)ncnc32)[C@H](O)[C@@H]1OP(=O)([O-])[O-]; InChIKey ZFZDPPFWLRZAIM-NVQRUNIKSA-J; MetaCyc CPD-16447; reaction: 10 ATP + L-Leucine + 3 L-Threonine + 6 L-2,4-Diaminobutyrate + 6-methyloctanoyl-CoA => CoA + 10 PPi + 10 AMP + 11 H+ + polymyxin A (rxn46722)
3-[(8Z,11Z)-pentadeca-8,11,14-trien-1-yl]phenol (cpd35540): formula C21H30O, charge 0, mass 298.467; SMILES C=CC/C=C\C/C=C\CCCCCCCc1cccc(O)c1; InChIKey JOLVYUIAMRUBRK-UTOQUPLUSA-N; MetaCyc CPD-14641
monate (cpd35542): formula C17H27O6, charge -1, mass 327.397; SMILES C/C(=C\C(=O)[O-])C[C@@H]1OC[C@H](C/C=C/[C@@H](C)[C@H](C)O)[C@@H](O)[C@H]1O; InChIKey GETUJPIVDXUDFU-DZJUKACGSA-M; synonyms monic acid; MetaCyc CPD-21450
(3E)-3-pentenoate (cpd35545): formula C5H7O2, charge -1, mass 99.109; SMILES C/C=C/CC(=O)[O-]; InChIKey UIUWNILCHFBLEQ-NSCUHMNNSA-M; synonyms (3E)-pent-3-enoate; 3-pentenoate; 3-pentenoic acid; MetaCyc CPD-20689; reaction: ATP + CoA + (3E)-3-pentenoate <=> PPi + AMP + 3-pentenoyl-CoA (rxn44303)
nor-Coalpha-[alpha-(adenin-7-yl)]-Cobeta-adenosylcobamide (cpd35548): formula C67H93CoN21O17P, charge 0, mass 1554.506; SMILES CC1=C2[N+]3=C(C=C4[N+]5=C(C(C)=C6[N]7[C@@H]8[C@H](CC(N)=O)[C@]6(C)CCC(=O)NCCOP(=O)([O-])O[C@H]6[C@@H](O)[C@H](O[C@@H]6CO)n6c[n+](c9ncnc(N)c96)[Co-3]753([CH2][C@H]3O[C@@H](n5cnc6c(N)ncnc65)[C@H](O)[C@@H]3O)[N+]3=C1[C@@H](CCC(N)=O)[C@](C)(CC(N)=O)[C@]83C)[C@@H](CCC(N)=O)C4(C)C)[C@@H](CCC(N)=O)[C@]2(C)CC(N)=O; InChIKey KUZVDJPVQLCZOQ-ACTJQWGKSA-L; synonyms norpseudo-adenosyl cobamide; norpseudoAdoCba; norpseudocoenzyme B12; MetaCyc CPD-20882
alpha-gentiobiose (cpd35550): formula C12H22O11, charge 0, mass 342.299; SMILES OC[C@H]1O[C@@H](OC[C@H]2O[C@H](O)[C@H](O)[C@@H](O)[C@@H]2O)[C@H](O)[C@@H](O)[C@@H]1O; InChIKey DLRVVLDZNNYCBX-LFWCVFAXSA-N; synonyms beta-D-Glcp-(1->6)-alpha-D-Glcp; beta-D-glucopyranose-(1->6)-alpha-D-glucopyranose; MetaCyc CPD-16571
(11Z)-tricos-11-ene (cpd35551): formula C23H46, charge 0, mass 322.616; SMILES CCCCCCCCCC/C=C\CCCCCCCCCCC; InChIKey RIERBYNHXFKVQP-LNVKXUELSA-N; MetaCyc CPD-19871; reaction: 3-decyl-4-undecyloxetan-2-one => CO2 + (11Z)-tricos-11-ene (rxn44441)
15 epi-lipoxin A4 (cpd35552): formula C20H31O5, charge -1, mass 351.462; SMILES CCCCC[C@H](O)/C=C/C=C\C=C\C=C\[C@H](O)[C@@H](O)CCCC(=O)[O-]; InChIKey IXAQOQZEOGMIQS-UZDWIPAXSA-M; synonyms (5S,6S,7E,9E,11Z,13E,15S)-5,6,15-trihydroxyicosa-7,9,11,13-tetraenoate; 5S,6S,15S-trihydroxy-7E,9E,11Z,13E-eicosatetraenoate; 6 epi-lipoxin A4; 6(S)-lipoxin A4; MetaCyc CPD66-53; reaction: O2 + (15R)-hydroxyeicosapentaenoate => 15 epi-lipoxin A4 (rxn47836)
(2S,3E)-2-amino-4-methoxy-but-3-enoate (cpd35553): formula C5H9NO3, charge 0, mass 131.131; SMILES CO/C=C/[C@H]([NH3+])C(=O)[O-]; InChIKey HLOPMQJRUIOMJO-ZPYNKGFJSA-N; synonyms 4-methoxyvinylglycine; AMB; L-2-amino-4-methoxy-trans-3-butenoate; L-2-amino-4-methoxy-trans-3-butenoic acid; MetaCyc CPD-20101; reaction: 2 H2O + L-alanyl-(2S,3E)-amino-4-methoxy-but-3-enoyl-L-alanine <=> 2 L-Alanine + (2S,3E)-2-amino-4-methoxy-but-3-enoate (rxn43525)
cyanidin 3-O-[2"-O-xylosyl) 6"-O-(caffeoyl) glucoside (cpd35554): formula C35H33O18, charge -1, mass 742.643; SMILES O=c1cc2oc(-c3ccc(O)c(O)c3)c(O[C@@H]3O[C@H](C[O+]=C([O-])C=Cc4ccc(O)c(O)c4)[C@@H](O)[C@H](O)[C@H]3O[C@@H]3OC[C@@H](O)[C@H](O)[C@H]3O)cc-2c(=O)[cH-]1; InChIKey JZBIXARMUUKCRW-YONICNLVSA-M; synonyms cyanidin 3-O-beta-D-(caffeoyl)-sambubioside; MetaCyc CPD-18097; reaction: Caffeoyl-CoA + cyanidin 3-O-[2"-O-(xylosyl)] glucoside <=> CoA + H+ + cyanidin 3-O-[2"-O-xylosyl) 6"-O-(caffeoyl) glucoside (rxn43155)
[L-4-(L-arginin-2-N-yl)aspartate]3 (cpd35556): formula C30H53N15O13, charge 0, mass 831.841; SMILES NC(=[NH2+])NCCC[C@H](NC(=O)C[C@H](NC(=O)[C@H](CC(=O)N[C@@H](CCCNC(N)=[NH2+])C(=O)[O-])NC(=O)[C@@H]([NH3+])CC(=O)N[C@@H](CCCNC(N)=[NH2+])C(=O)[O-])C(=O)[O-])C(=O)[O-]; InChIKey SHZNCSVWZLZUED-QQCJEOGWSA-N; synonyms [L-Asp(4-L-Arg)] hexapeptide; [N-beta-aspartylarginine]3; cyanophycin primer; MetaCyc CPD-14416; reaction: ATP + L-Aspartate + [L-4-(L-arginin-2-N-yl)aspartate]3 <=> ADP + Phosphate + H+ + cyanophycin primer-L-aspartate (rxn46365)
decahydro-2-hydroxy-2,5,5,8a-tetramethyl-1-naphthalene ethanol (cpd35557): formula C16H30O2, charge 0, mass 254.412; SMILES CC1(C)CCC[C@@]2(C)C1CC[C@@](C)(O)[C@@H]2CCO; InChIKey AIALTZSQORJYNJ-BHUMPYGKSA-N; MetaCyc CPD-20654
(3beta,9beta)-24-methyl-9,19-cyclolanost-24-en-3-ol (cpd35558): formula C31H52O, charge 0, mass 440.751; SMILES CC(C)=C(C)CC[C@@H](C)[C@H]1CC[C@@]2(C)[C@@H]3CC[C@H]4C(C)(C)[C@@H](O)CC[C@@]45C[C@@]35CC[C@]12C; InChIKey CIBNJPPYSPYHDB-UEBIAWITSA-N; synonyms cyclobranol; MetaCyc CPD-16856
(4R)-4-hydroxy-L-lysine (cpd35559): formula C6H15N2O3, charge 1, mass 163.196; SMILES [NH3+]CC[C@@H](O)C[C@H]([NH3+])C(=O)[O-]; InChIKey ASYBZHICIMVQII-UHNVWZDZSA-O; synonyms (2S,4R)-2,6-diamino-4-hydroxyhexanoic acid(1+); 2,6-diammonio-2,3,5,6-tetradeoxy-D-threo-hexonate; 2,6-diazaniumyl-2,3,5,6-tetradeoxy-D-threo-hexonate; MetaCyc CPD-19706; ChEBI 77410; reaction: O2 + 2-Oxoglutarate + L-Lysine => CO2 + Succinate + (4R)-4-hydroxy-L-lysine (rxn51545)
ambiguine C (cpd35560): formula C26H32N2O, charge 0, mass 388.552; SMILES [C-]#[N+][C@@H]1[C@]2(O)c3c(C(C)(C)C=C)[nH]c4cccc(c34)C(C)(C)[C@H]2CC[C@]1(C)C=C; InChIKey FDEFKOBGABILIC-XQHQYKGYSA-N; MetaCyc CPD-20779; reaction: O2 + 2-Oxoglutarate + H+ + Cl- + ambiguine C => H2O + CO2 + Succinate + ambiguine B (rxn44057)
(2E,6E)-10R,11S-(oxiranyl)-7-ethyl-3,11-dimethyl-2,6-tridecadienoate (cpd35561): formula C17H27O3, charge -1, mass 279.398; SMILES CC/C(=C\CC/C(C)=C/C(=O)[O-])CC[C@H]1O[C@@]1(C)CC; InChIKey NOBXVLJGTXXXFP-JFYQMXRCSA-M; synonyms (2E,6E)-7-ethyl-9-[(2R,3S)-3-ethyl-3-methyloxiran-2-yl]-3-methylnona-2,6-dienoate; (2E,6E,10R,11S)-10,11-epoxy-7-ethyl-3,11-dimethyl-2,6-tridecadienoate; juvenile hormone I acid; juvenile hormone I acid anion; juvenile hormone I carboxylate; MetaCyc CPD-17900; ChEBI 87109; reaction: H2O + Juvenile hormone I <=> H+ + Methanol + (2E,6E)-10R,11S-(oxiranyl)-7-ethyl-3,11-dimethyl-2,6-tridecadienoate (rxn44420)
melleolide M (cpd35562): formula C23H29ClO7, charge 0, mass 452.931; SMILES Cc1c(Cl)c(O)cc(O)c1C(=O)O[C@@H]1C[C@]2(C)[C@@H]3[C@H](C=C(CO)[C@]12O)CC(C)(C)[C@@H]3O; InChIKey PBSFHHQIJGTBQH-NDVLAHOZSA-N; MetaCyc CPD-20178
2-beta-D-ribofuranosylmaleimide (cpd35564): formula C9H11NO6, charge 0, mass 229.189; SMILES O=C1C=C([C@@H]2O[C@H](CO)[C@@H](O)[C@H]2O)C(=O)N1; InChIKey FFLUMYXAPXARJP-JBBNEOJLSA-N; synonyms 3-[(2S,3R,4S,5R)-3,4-dihydroxy-5-(hydroxymethyl)oxolan-2-yl]-1H-pyrrole-2,5-dione; showdomycin; MetaCyc CPD-19916
3-cis-hexadecenoyl coenzyme A (cpd35565): formula C37H60N7O17P3S, charge -4, mass 999.899; SMILES CCCCCCCCCCCC/C=C\CC(=O)SCCNC(=O)CCNC(=O)[C@H](O)C(C)(C)COP(=O)([O-])OP(=O)([O-])OC[C@H]1O[C@@H](n2cnc3c(N)ncnc32)[C@H](O)[C@@H]1OP(=O)([O-])[O-]; InChIKey JWIOCVLVSIALOL-XTKYFCHBSA-J; synonyms 3-cis-hexadecenoyl-CoA; MetaCyc CPD-14919
(3R,4R)-3-[(1S)-1-hydroxy-4-methylpentyl]-4-(hydroxymethyl)oxolan-2-one (cpd35566): formula C11H20O4, charge 0, mass 216.277; SMILES CC(C)CC[C@H](O)[C@@H]1C(=O)OC[C@H]1CO; InChIKey XFLPHFRVXZHTDQ-KXUCPTDWSA-N; synonyms VB-E; virginiae butanolide E; MetaCyc CPD-19914
7-methylguanosine (cpd35568): formula C11H16N5O5, charge 1, mass 298.278; SMILES C[n+]1cn([C@@H]2O[C@H](CO)[C@@H](O)[C@H]2O)c2nc(N)[nH]c(=O)c21; InChIKey OGHAROSJZRTIOK-KQYNXXCUSA-O; synonyms N7-methyl-guanosine; N7-methylguanosine; MetaCyc CPD-15544; reaction: H2O + 7-Methylguanosine 5'-phosphate => Phosphate + 7-methylguanosine (rxn45981)
a thymine-thymine (6-4) photoproduct in DNA (cpd35570): formula C20H24N4O18P3R2, charge -3; SMILES *OP(=O)([O-])OC[C@H]1O[C@@H]2C[C@@H]1OP(=O)([O-])OC[C@H]1O[C@H](C[C@@H]1OP(=O)([O-])O*)n1cc(C)c(nc1=O)C1N2C(=O)NC(=O)[C@]1(C)O; MetaCyc CPD-20738; reaction: hn + a thymine-thymine (6-4) photoproduct in DNA <=> thymidylyl-(3'-5')-thymidylate (in DNA) (rxn41365)
(E)-11-methyl-12-octadec-12-enoate (cpd35571): formula C19H35O2, charge -1, mass 295.484; SMILES CCCCC/C=C/C(C)CCCCCCCCCC(=O)[O-]; InChIKey ATAFFFIQYLMZPZ-NTCAYCPXSA-M; synonyms (12E)-11-methyl-12-octadec-12-enoate; (E)-11-methyl-12-octadecenoic acid; trans-11-methyl-12-octadecenoic acid; trans-11-methyl-octadec-12-enoic acid; MetaCyc CPD-18204
3-[(1S,4R)-4-hydroxycyclohex-2-en-1-yl]-2-oxopropanoate (cpd35572): formula C9H11O4, charge -1, mass 183.183; SMILES O=C([O-])C(=O)C[C@H]1C=C[C@H](O)CC1; InChIKey ABMPOYCAXJZJJB-BQBZGAKWSA-M; MetaCyc CPD-17549
avenolide (cpd35573): formula C13H20O4, charge 0, mass 240.299; SMILES CCC(C)(O)C(=O)CCCCC1C=CC(=O)O1; InChIKey UOBYXVHBYDUQMN-JLOHTSLTSA-N; MetaCyc CPD-19905